Reaction catalysed:
- imidazole-4-acetate + 5-phospho-alpha-D-ribose 1-diphosphate + ATP + H2O = 1-(5-phosphoribosyl)imidazole-4-acetate + ADP + phosphate + diphosphate + H(+)
Rhea reactions: imidazole-4-acetate + 5-phospho-alpha-D-ribose 1-diphosphate + ATP + H2O = 1-(5-phosphoribosyl)imidazole-4-acetate + ADP + phosphate + diphosphate + H(+) (RHEA:16485)

This is EC 6.3.4.8, imidazoleacetate--phosphoribosyldiphosphate ligase.
Other names: 5-phosphoribosylimidazoleacetate synthetase
Class: Ligases (EC 6.-.-.-) > Forming carbon-nitrogen bonds (EC 6.3.-.-) > Other carbon--nitrogen ligases (EC 6.3.4.-)
